MetaCyc pathway: estradiol biosynthesis II

6 reactions in ModelSEED biochemistry, ordered through shared intermediates.

1. rxn26977 | testosterone 19-hydroxylase | O2 + Testosterone + Reduced-Flavoproteins <=> H2O + H+ + 19-Hydroxytestosterone + Oxidized-Flavoproteins | EC 1.14.14.1
2. rxn26978 | 19-hydroxytestosterone 19-dehydrogenase | O2 + 19-Hydroxytestosterone + Reduced-Flavoproteins <=> 2 H2O + H+ + 19-Oxotestosterone + Oxidized-Flavoproteins | EC 1.14.14.1
3. rxn26979 | 19-oxotestosterone 2-betahydroxylation | O2 + 19-Oxotestosterone + Reduced-Flavoproteins <=> H2O + Formate + 2 H+ + Estradiol + Oxidized-Flavoproteins | EC 1.14.14.1
4. rxn41586 | unnamed reaction | O2 + Testosterone + Reduced flavin <=> H2O + Flavin
5. rxn43678 | unnamed reaction | O2 + 19-Hydroxytestosterone + Reduced flavin <=> 2 H2O + H+ + Flavin + 19-Oxotestosterone
6. rxn48501 | 19-oxotestosterone 2-betahydroxylation | O2 + 19-Oxotestosterone + Reduced flavin <=> H2O + Formate + 2 H+ + Estradiol + Flavin

Classes: Hormone Biosynthesis

Contained in: superpathway of steroid hormone biosynthesis